MNXR178146: Epoxide hydrolase

Reaction: an ethanediol + Glycols = an epoxide + H2O
Not balanced or not checked.
Compounds:
- an ethanediol (MNXM729599; chebi:140594), C2H2O2*4, charge 0, SMILES [*]C([*])(O)C([*])([*])O
- Glycols (MNXM729602; seedM:cpd29298)
- an epoxide (named as in the source reaction)
- H2O (WATER; mnx:WATER), H2O, charge 0, SMILES [H]O[H]
EC numbers: 3.3.2.3 (Transferred entry: 3.3.2.9 and 3.3.2.10)

The same reaction in each source database:
- ModelSEED rxn27849 (Epoxide hydrolase; Arene-oxide hydratase; EPOXIDE-HYDROLASE-RXN.c; Epoxide hydratase): H2O + Epoxide = glycols + Glycols
